Curated chemical-gene interactions, Comparative Toxicogenomics Database
Organism: Mus musculus

The compound results in increased expression of protein:
- Ryr1, Ryr2 (PMID 22504960)

Interactions in context:
- Baclofen inhibits the reaction [the compound results in increased expression of RYR1 protein] (PMID 22504960)
- Baclofen inhibits the reaction [the compound results in increased expression of RYR2 protein] (PMID 22504960)

Effects on cell and tissue processes:
- the compound results in increased cAMP biosynthetic process, in Cerebral Cortex, Neurons (PMID 22504960)
- Baclofen inhibits the reaction [the compound results in increased cAMP biosynthetic process], in Cerebral Cortex, Neurons (PMID 22504960)
- the compound inhibits the reaction [SRRM4 mutant form affects locomotory behavior] (PMID 17613114)
- the compound inhibits the reaction [[SCH 23390 co-treated with Dopamine] inhibits the reaction [[TNFSF11 protein co-treated with CSF1R protein] results in increased osteoclast differentiation]], in Bone Marrow, Macrophages, Cells, Cultured (PMID 21188452)

Compound: A 68930 (MeSH C065380)
